Dictyota and Canistrocarpus Brazilian Brown Algae and Their Bioactive Diterpenes—A Review
Dictyota and Canistrocarpus Brazilian Brown Algae and Their Bioactive Diterpenes—A Review. Ana Débora Nunes Pinheiro Georgii, et al. Mar Drugs. 2023 Sep;21(9):484. PMC10532921, F1

Diterpene skeletons of groups I, II, and III, according to the biosynthetic pathway [,,,,].
